NPM1-PA2G4 complex
Homo sapiens, CORUM

PA2G4 (Ebp1) forms a complex with NPM1 (B23), and this complex plays a critical role in cell proliferation and survival. p42 specifically associates with B23 upon epidermal growth factor stimulation, while p48 constantly binds B23.

Synonyms: EBP1-NPM1 complex
Functions: regulation of cell population proliferation; regulation of apoptotic process
Cell line: HEK293 cells
Purification: anti tag coimmunoprecipitation
Reference: PMID 17951246

Subunits (2):
- NPM1 (nucleophosmin 1): Nucleophosmin
- PA2G4 (proliferation-associated 2G4): Proliferation-associated protein 2G4
